Reaction: an N-acyl-beta-D-glucosyl-(1<->1')-sphinganine + 2 FERROCYTOCHROME-B5 + O2 = 2 FERRICYTOCHROME-B5 + Glucocerebroside + 2 H2O
Not balanced or not checked.

The same reaction in each source database:
- ModelSEED: O2 + 2 H+ + 2 FERROCYTOCHROME-B5 + Glucosyl-acyl-sphinganines = 2 H2O + Glucocerebroside + 2 FERRICYTOCHROME-B5

Names: sphingolipid 4-desaturase
EC numbers: 1.14.19.17 (sphingolipid 4-desaturase)
Source identifiers: ModelSEED rxn44415
MetaNetX MNXR185713
